Drug: Iclaprim mesylate (USAN)
KEGG drug D08563

Properties:
- Formula: C19H22N4O3. CH4SO3
- Exact mass: 450.1573
- Mol weight: 450.51

Efficacy:
- Antibacterial, Folic acid biosynthesis inhibitor

Targets:
- dihydrofolate reductase

Pathways of the targets:
- One carbon pool by folate (ko00670)
- Folate biosynthesis (ko00790)

Interactions:
- Drug interaction

Class:
- Antibacterial
- DG01581  Trimethoprim antibacterial

Classification:
- Anatomical Therapeutic Chemical (ATC) classification > J ANTIINFECTIVES FOR SYSTEMIC USE > J01 ANTIBACTERIALS FOR SYSTEMIC USE > J01E SULFONAMIDES AND TRIMETHOPRIM > J01EA Trimethoprim and derivatives > J01EA03 Iclaprim
- Drug groups > Antibacterial > DG01581  Trimethoprim antibacterial > DG00596  Iclaprim
- Antimicrobials > Antibacterials > Folic acid biosynthesis inhibitor > Trimethoprim

Comment:
- ATC code: J01EA03
- Chemical structure group: DG00596

Cross-references:
- PubChem: 96025248
- LigandBox: D08563
